MNXR169159: reaction in the MetaNetX namespace

Reaction: oxidized [electron-transfer flavoprotein] (MNXM1090203) + (9Z,12Z)-octadecadienoyl-CoA (MNXM735506) = reduced [electron-transfer flavoprotein] (MNXM1090204) + (2E,9Z,12Z)-octadecatrienoyl-CoA (MNXM146682)
Not balanced or not checked.
Compounds:
- oxidized [electron-transfer flavoprotein] (MNXM1090203; rheaG:10685)
- (9Z,12Z)-octadecadienoyl-CoA (MNXM735506; chebi:57383), C39H62N7O17P3S, charge -4, SMILES CCCCC/C=C\C/C=C\CCCCCCCC(=O)SCCNC(=O)CCNC(=O)[C@H](O)C(C)(C)COP(=O)([O-])OP(=O)([O-])OC[C@H]1O[C@@H](N2C=NC3=C2N=CN=C3N)[C@H](O)[C@@H]1OP(=O)([O-])[O-]
- reduced [electron-transfer flavoprotein] (MNXM1090204; rheaG:10686)
- (2E,9Z,12Z)-octadecatrienoyl-CoA (MNXM146682; chebi:77558), C39H60N7O17P3S, charge -4, SMILES CCCCC/C=C\C/C=C\CCCCC/C=C/C(=O)SCCNC(=O)CCNC(=O)[C@H](O)C(C)(C)COP(=O)([O-])OP(=O)([O-])OC[C@H]1O[C@@H](N2C=NC3=C2N=CN=C3N)[C@H](O)[C@@H]1OP(=O)([O-])[O-]

The same reaction in each source database:
- Rhea 48188: (9Z,12Z)-octadecadienoyl-CoA + oxidized [electron-transfer flavoprotein] + H(+) = (2E,9Z,12Z)-octadecatrienoyl-CoA + reduced [electron-transfer flavoprotein]
